2,3,3',4,4',5-hexachlorobiphenyl
Pusa sibirica, Comparative Toxicogenomics Database, MeSH C087667

2,3,3',4,4',5-hexachlorobiphenyl results in increased activity of protein:
- NR1I3 (PMID 19746742)
